Anaplerotic Reactions in Escherichia coli O157:H7 str. Sakai
Subsystem of iECs_1301, a genome-scale metabolic model of Escherichia coli O157:H7 str. Sakai. It holds 8 reactions and 9 genes.

reaction | equation | compartment | EC | gene rule | PMID
ICL: Isocitrate lyase | Isocitrate → Glyoxylate + Succinate | cytosol | 4.1.3.1 | ECs4933 | -
MALS: Malate synthase | Acetyl-CoA + Glyoxylate + H2O → CoA + H+ + L-Malate | cytosol | 2.3.3.9 | ECs4932 | -
ME1: Malic enzyme (NAD) | L-Malate + NAD+ → CO2 + NADH + Pyruvate | cytosol | 1.1.1.38, 1.1.1.39 | ECs2083 | -
ME2: Malic enzyme (NADP) | L-Malate + NADP+ → CO2 + NADPH + Pyruvate | cytosol | 1.1.1.40 | ECs3325 | -
PPA: Inorganic diphosphatase | H2O + Diphosphate → H+ + 2 Phosphate | cytosol | 3.6.1.1 | ECs3598 or ECs5204 or ECs3364 | -
PPA2: Inorganic triphosphatase | H2O + Inorganic triphosphate → H+ + Phosphate + Diphosphate | cytosol | 3.6.1.25 | ECs3364 or ECs3598 | -
PPC: Phosphoenolpyruvate carboxylase | CO2 + H2O + Phosphoenolpyruvate → H+ + Oxaloacetate + Phosphate | cytosol | 4.1.1.31 | ECs4885 | -
PPCK: Phosphoenolpyruvate carboxykinase | ATP + Oxaloacetate → ADP + CO2 + Phosphoenolpyruvate | cytosol | 4.1.1.49 | ECs4245 | -